EC 1.3.1.25: 1,6-dihydroxycyclohexa-2,4-diene-1-carboxylate dehydrogenase (BRENDA)
Synonyms: 1,2-dihydroxycyclohexa-3,5-diene dehydrogenase, 1,6-dihydroxycyclohexa-2,4-diene-1-carboxylate:NAD+ oxidoreductase (decarboxylating), 2-hydro-1,2-dihydroxybenzoate dehydrogenase, 3,5-cyclohexadiene-1,2-diol-1-carboxylate dehydrogenase, 3,5-cyclohexadiene-1,2-diol-1-carboxylic acid dehydrogenase, cis-1,2-dihydroxy-3,4-cyclohexadiene-1-carboxylate dehydrogenase, cis-Diol dehydrogenase (Acinetobacter calcoaceticus reduced), cis-diol dehydrogenase (Pseudomonas putida reduced), dehydrogenase 1,2-dihydro-1,2-dihydroxybenzoate (Acinetobacter strain ADP1 gene benD), dehydrogenase, 1,2-dihydro-1,2-dihydroxybenzoate (Acinetobacter calcoaceticus strain ADP1 gene benD reduced), dehydrogenase, 1,2-dihydro-1,2-dihydroxybenzoate (plasmid pWWO clone pPL392 gene xylL reduced), dehydrogenase, 3,5-cyclohexadiene-1,2-diol-1-carboxylate, DHB dehydrogenase, DHBDH, dihydrodihydroxybenzoate dehydrogenase, EC 1.3.1.55, GenBank AF009224-derived protein GI 2996624
KEGG pathways: Benzoate degradation; Chlorocyclohexane and chlorobenzene degradation; Microbial metabolism in diverse environments
MetaCyc pathways: benzene degradation I (aerobic); benzoate degradation I (aerobic)
BRENDA pathways: aerobic toluene degradation

Neidle, E.; Hartnett, C.; Ornston, L.N.; Bairoch, A.; Rekik, M.; Harayama, S. cis-Diol dehydrogenases encoded by the TOL pWW0 plasmid xylL gene and the Acinetobacter calcoaceticus chromosomal benD gene are members of the short-chain alcohol dehydrogenase superfamily (1992), Eur. J. Biochem., 204, 113-120.
Organisms: Acinetobacter calcoaceticus
Substrates and products: (-)-3,5-cyclohexadiene-1,2-diol-1-carboxylic acid + NAD+ -> catechol + CO2 + NADH

Fong, K.P.Y.; Goh, C.B.H.; Tan, H.M. Characterization and expression of the plasmid-borne bedD gene from Pseudomonas putida ML2, which codes for a NAD+-dependent cis-benzene dihydrodiol dehydrogenase (1996), J. Bacteriol., 178, 5592-5601.
Organisms: Pseudomonas putida, Pseudomonas putida ML2
Natural substrates and products: (-)-3,5-cyclohexadiene-1,2-diol-1-carboxylic acid + NAD+ -> catechol + CO2 + NADH (enzyme is involved in the metabolism of benzene. A bedD mutant in which the gene is disrupted by a kanamycin resistance cassette is unable to utilize benzene for growth) [Pseudomonas putida]
Substrates and products: 1,2-propanediol + NAD+ -> ? (at 189% of the activity with cis-benzene dihydrodiol) [Pseudomonas putida, Pseudomonas putida ML2]; cis-1,2-cyclohexanediol + NAD+ -> ? (at 95% of the activity with cis-benzene dihydrodiol) [Pseudomonas putida]; cis-benzene dihydrodiol + NAD+ -> dihydroxybenzene + NADH [Pseudomonas putida]; glycerol + NAD+ -> ? (at 18% of the activity with cis-benzene dihydrodiol) [Pseudomonas putida, Pseudomonas putida ML2]
Specific activity: 89.1 µmol/min/mg [Pseudomonas putida]

Lee, J.Y.; Park, H.S.; Kim, H.S. Adenosylcobalamin-mediated methyl transfer by toluate cis-dihydrodiol dehydrogenase of the TOL plasmid pWW0 (1999), J. Bacteriol., 181, 2953-2957.
Organisms: Pseudomonas putida, Pseudomonas sp.
Protein: only TOL plasmid is mentioned, which is derived from Pseudomonas putida, but not Pseudomonas putida itself [Pseudomonas putida]
Natural substrates and products: (-)-3,5-cyclohexadiene-1,2-diol-1-carboxylic acid + NAD+ -> catechol + CO2 + NADH [Pseudomonas sp., Pseudomonas putida]
Substrates and products: 3-methyl-4,5-cyclohexadiene-cis-1,2-diol-1-carboxylic acid + NAD+ -> 3-methylcatechol + CO2 + NADH [Pseudomonas putida]; purified recombinant enzyme also shows methyl transfer activity, methyl group is transferred from 4-methyl-3,5-cyclohexadiene-cis-1,2-diol-1-carboxylic acid to 3-methyl, only in presence of adenosylcobalamin as methyl group acceptor [Pseudomonas putida]
Cofactors: adenosylcobalamin (required as methyl acceptor for the methyl transfer activity of recombinant enzyme from E. coli) [Pseudomonas putida]; NAD+ [Pseudomonas sp., Pseudomonas putida]
Cloning: expression of xylL gene in Escherichia coli strain from TOL plasmid [Pseudomonas putida]
Purification: recombinant from Escherichia coli [Pseudomonas putida]

Neidle, E.L.; Shapiro, M.K.; Ornston, L.N. Cloning and expression in Escherichia coli of Acinetobacter calcoaceticus genes for benzoate degradation (1987), J. Bacteriol., 169, 5496-5503.
Organisms: Acinetobacter calcoaceticus
Protein: wild-type ADP1 and spontaneous mutants ADP136, ADP137, ADP138
Natural substrates and products: (-)-3,5-cyclohexadiene-1,2-diol-1-carboxylic acid + NAD+ -> catechol + CO2 + NADH (enzyme in the pathway of dissimilation of benzoate via catechol)
Substrates and products: (-)-3,5-cyclohexadiene-1,2-diol-1-carboxylic acid + NAD+ -> catechol + CO2 + NADH
Cofactors: NAD+
Specific activity: wild-type enzyme, native and recombinant, and mutants, activity depending on growth substrates; 108 µmol/min/mg
Subunits: dimer (2 * 31000, SDS-PAGE)
Molecular weight: 31000 Da (2 * 31000, SDS-PAGE); 62000 Da (gel filtration)
Cloning: expression of wild-type benD gene and native mutant genes in Escherichia coli and Acinetobacter calcoaceticus
Purification: partial, recombinant from Escherichia coli and Acinetobacter calcoaceticus
Names used: DHB dehydrogenase

Lehrbach, P.R.; Zeyer, J.; Reineke, W.; Knackmuss, H.J.; Timmis, K.N. Enzyme recruitment in vitro: use of cloned genes to extend the range of haloaromatics degraded by Pseudomonas sp. strain B13 (1984), J. Bacteriol., 158, 1025-1032.
Organisms: Pseudomonas putida

Reiner, A.M. Metabolism of aromatic compounds in bacteria. Purification and properties of the catechol-forming enzyme, 3,5-cyclohexadiene-1,2-diol-1-carboxylic acid (NAD +) oxidoreductase (decarboxylating) (1972), J. Biol. Chem., 247, 4960-4965.
Organisms: Cupriavidus necator
Protein: basonym Alcaligenes eutrophus
Reaction and mechanism: (1R,6S)-1,6-dihydroxycyclohexa-2,4-diene-1-carboxylate + NAD+ = catechol + CO2 + NADH + H+ (mechanism)
Natural substrates and products: (-)-3,5-cyclohexadiene-1,2-diol-1-carboxylic acid + NAD+ -> catechol + CO2 + NADH
Substrates and products: no substrates: benzoic acid, cis-3,5-cyclohexadien-1,2-diol
Cofactors: NAD+ (specific for)
Inhibitors (-): (NH4)2SO4; MgSO4; Na2SO4 (depending on pH); NaNO2; NaNO3; NH4Cl
KM: dependency on pH; 0.15 mM for NAD+ (pH 8.0); 0.2 mM for (-)-3,5-cyclohexadien-1,2-diol-1-carboxylate
Specific activity: 150 µmol/min/mg (purified enzyme)
Subunits: ? * 24000, SDS-PAGE
Molecular weight: 24000 Da (? * 24000, SDS-PAGE); 94600 Da (sedimentation equilibrium centrifugation)
pH optimum: 8 (assay at)
Temperature optimum: 25 °C (assay at)

Harayama, S.; Rekik, M. The meta cleavage operon of TOL degradative plasmid pWW0 comprises 13 genes (1990), Mol. Gen. Genet., 221, 113-120.
Organisms: Pseudomonas putida
Natural substrates and products: (-)-3,5-cyclohexadiene-1,2-diol-1-carboxylic acid + NAD+ -> catechol + CO2 + NADH
Cofactors: NAD+
Variants: operon insertion mutants of recombinant Escherichia coli expressing the TOL plasmid encoded enzymes including 1,2-dihydroxy--3,5-cyclohexadiene-1-carboxylate dehydrogenase, sequence analysis
Subunits: ? * 28000, DNA sequence determination, recombinant from Escherichia coli
Molecular weight: 28000 Da (? * 28000, DNA sequence determination, recombinant from Escherichia coli)
Cloning: expression of xylL gene in Escherichia coli strain from TOL plasmid
Purification: recombinant from Escherichia coli

Reineke, W.; Knackmuss, H.J. Hybrid pathway for chlorobenzoate metabolism in Pseudomonas sp. B13 derivatives (1980), J. Bacteriol., 142, 467-473.
Organisms: Pseudomonas sp., Pseudomonas sp. B13
Reaction and mechanism: (1R,6S)-1,6-dihydroxycyclohexa-2,4-diene-1-carboxylate + NAD+ = catechol + CO2 + NADH + H+ (by growth on 3-chloro-, 4-chloro-, and 3,5-dichlorobenzoate enzyme is induced when combinated with recombinant toluate-1,2-dioxygenase) [Pseudomonas sp.]
Natural substrates and products: (-)-3,5-cyclohexadiene-1,2-diol-1-carboxylic acid + NAD+ -> catechol + CO2 + NADH [Pseudomonas sp., Pseudomonas sp. B13]
Substrates and products: 3-methyldihydrodihydroxybenzoate + NAD+ -> 3-methylcatechol + CO2 + NADH (assay substrate) [Pseudomonas sp., Pseudomonas sp. B13]
Cofactors: NAD+ [Pseudomonas sp.]
Thermal stability: 50 °C (native enzyme: 10 min, 90% activity, recombinant enzyme: 5 min, complete inactivation) [Pseudomonas sp.]
Cloning: addition of recombinant enzyme on plasmid TOL plasmid of donor PaW1 to native one in B13 derivative WR1 [Pseudomonas sp.]

Zeyer, J.; Lehrbach, P.R.; Timmis, K.N. Use of cloned genes of Pseudomonas TOL plasmid to effect biotransformation of benzoates to cis-dihydrodiols and catechols by Escherichia coli cells (1985), Appl. Environ. Microbiol., 50, 1409-1413.
Organisms: Pseudomonas putida
Natural substrates and products: (-)-3,5-cyclohexadiene-1,2-diol-1-carboxylic acid + NAD+ -> catechol + CO2 + NADH
Cofactors: NAD+
Cloning: expression of xylL gene in Escherichia coli, plasmid hybrid pBR322 and pPl401
Purification: recombinant from Escherichia coli

Calero, S.; Gari, E.; Gibert, I.; Barbe, J. Expression of the meta-cleavage pathway operon of the TOL plasmid of Pseudomonas putida in the phototrophic bacterium Rhodobacter sphaeroides (1989), J. Biotechnol., 12, 231-246.
Organisms: Pseudomonas putida
Natural substrates and products: (-)-3,5-cyclohexadiene-1,2-diol-1-carboxylic acid + NAD+ -> catechol + CO2 + NADH
Cofactors: NAD+
Activators (+): m-toluate (recombinant in Rhodobacter sphaeroides)
Cloning: expression of xylL gene in Rhodobacter sphaeroides encoded on TOL plasmid

Reineke, W.; Knackmuss, H.J. Chemical structure and biodegradability of halogenated aromatic compounds. Substituent effects on dehydrogenation of 3,5-cyclohexadiene-1,2-diol-1-carboxylic acid (1978), Biochim. Biophys. Acta, 542, 424-429.
Organisms: Cupriavidus necator, Pseudomonas sp., Pseudomonas sp. B13
Protein: basonym Alcaligenes eutrophus [Cupriavidus necator]
Reaction and mechanism: (1R,6S)-1,6-dihydroxycyclohexa-2,4-diene-1-carboxylate + NAD+ = catechol + CO2 + NADH + H+ (mechanism) [Pseudomonas sp., Cupriavidus necator]
Natural substrates and products: (-)-3,5-cyclohexadiene-1,2-diol-1-carboxylic acid + NAD+ -> catechol + CO2 + NADH (free carboxyl groups essential) [Pseudomonas sp., Cupriavidus necator, Pseudomonas sp. B13]
Cofactors: NAD+ [Pseudomonas sp., Cupriavidus necator]
KM: substituted substrates [Pseudomonas sp., Cupriavidus necator]; 0.15 mM for NAD+ (pH 8.0) [Cupriavidus necator]; 0.67 mM for NAD+ [Pseudomonas sp.]; 1 mM for NAD+ (pH 9.6) [Cupriavidus necator]
Specific activity: 14.4 µmol/min/mg [Cupriavidus necator]; 39.4-59.8 µmol/min/mg [Pseudomonas sp.]
pH optimum: 8 [Cupriavidus necator]; 8.4 [Pseudomonas sp.]

Mason, J.R.; Geary, P.J. cis-1,2-Dihydroxycyclohexa-3,5-diene (NAD) oxidoreductase cis-benzene dihydrodiol dehydrogenase from Pseudomonas putida NCIB 12190 (1990), Methods Enzymol., 23, 134-137.
Organisms: Pseudomonas putida, Pseudomonas putida NCIB12190
Substrates and products: cis-benzene dihydrodiol + NAD+ -> dihydroxybenzene + NADH [Pseudomonas putida, Pseudomonas putida NCIB12190]
KM: 0.0435 mM for NAD+ [Pseudomonas putida]; 0.286 mM for cis-benzene dihydrodiol [Pseudomonas putida]
Subunits: tetramer (4 * 110000) [Pseudomonas putida]
Molecular weight: 44000 Da [Pseudomonas putida]; 110000 Da (4 * 110000) [Pseudomonas putida]
pH optimum: 7.9 [Pseudomonas putida]